# ACF chromatin remodeling complex
Organism: Homo sapiens
Complex Portal accession: CPX-434
Also called: WCRF complex; WCRF180:WCRF135 complex; ACF1:SMARCA5 complex; ACF1:WCRF135 complex; ACF1:SNF2H complex; BAZ1A:SNF2H complex; BAZ1A:WCRF135 complex; WCRF180:SMARCA5 complex; WCRF180:SNF2H complex
Assembly: Heterotetramer

An ATP-dependent chromatin remodeling complex, that regulates the even spacing of nucleosomes along the chromatin thus promoting chromatin assembly and the repression of transcription. The BAZ1A subunit can enhance and direct the process provided by the ATPase subunit, SMARCA5, probably through targeting pericentromeric heterochromatin in late S phase. Moves end-positioned nucleosomes to a predominantly central position. The ATPase activity of the complex is regulated by the length of flanking DNA. Also involved in facilitating the DNA replication process.

Properties: MW ~ 600-700kDa

Gene Ontology: nucleosome array spacer activity (GO:0140750); DNA-dependent ATPase activity (GO:0008094); pericentric heterochromatin (GO:0005721); nucleus (GO:0005634); ACF complex (GO:0016590); positive regulation of DNA replication (GO:0045740)

Components:
- SMARCA5 (SWI/SNF-related matrix-associated actin-dependent regulator of chromatin subfamily A member 5, UniProt O60264), 2 copies
- BAZ1A (Bromodomain adjacent to zinc finger domain protein 1A, UniProt Q9NRL2), 2 copies

Disease: Possibly involved in William syndrome [Orphanet:904]: a rare genetic disease characterised by a developmental disorder associating a cardiac malformation (most frequently supra valvular aortic stenosis, SVAS) in 75% of cases, psychomotor retardation, a characteristic facial dysmorphism and a specific cognitive and behavioural profile.
EC: 3.6.4
Evidence: physical interaction evidence used in manual assertion (ECO:0000353); intact:EBI-11739445